# Multiple sclerosis
KEGG disease H01490
Category: Immune system disease

Multiple Sclerosis (MS) is a chronic disease of the central nervous system (CNS) characterized by inflammation, demyelination and axonal loss. This disease typically strikes young adults, especially women. There are four types of MS according to their relapsing or progressive pattern that include relapsing-remitting (RRMS), secondary progressive (SPMS), primary progressive (PPMS), and progressive relapsing (PRMS). In most patients, the disease has a relapsing-remitting course during the first years. Within 10 years, approximately 50% of patients progress to SPMS. The aetiology of MS is not well understood, but it is likely multifactorial, combining both genetic and environmental factors. Recently, the literature on the risk factors for MS has grown substantially. They indicate that a combination of a genetic predisposition, exposure to Epstein-Barr virus, cigarette smoking, and reduced sunlight exposure/vitamin D levels is involved. Authorized first-line treatments are considered equally effective, and include interferon beta and glatiramer acetate. They are primarily directed against inflammation, and might fail to adequately control disease activity in some patients. In that case, it has been recommended to switch these patients early to a therapy of higher efficacy. Currently, 13 different drugs with ten different active components are licensed in the European Union (EU) and the United States (US) for the treatment of MS.

## Genes
(MS) PDCD1 (programmed cell death 1)
(MS) HLA-DRB1 (major histocompatibility complex, class II, DR beta 1)
(MS) HLA-DQB1 (major histocompatibility complex, class II, DQ beta 1)
(MS5) TNFRSF1A (TNF receptor superfamily member 1A)

## Pathogens
Human herpesvirus 4 (Epstein-Barr virus)

## Pathways
Th1 and Th2 cell differentiation (hsa04658)
Th17 cell differentiation (hsa04659)
Antigen processing and presentation (hsa04612)
Necroptosis (hsa04217)
T cell receptor signaling pathway (hsa04660)

## Networks
TNF signaling (nt06516)
Necroptosis (nt06527)

## Drugs
Triamcinolone acetonide
Dexamethasone
Hydrocortisone
Hydrocortisone sodium succinate
Prednisolone sodium phosphate
Prednisone
Methylprednisolone
Methylprednisolone sodium succinate
Methylprednisolone acetate
Corticotropin
Cladribine
Mitoxantrone hydrochloride
Ofatumumab
Interferon beta-1a
Interferon beta-1b
Peginterferon beta-1a
Glatiramer acetate
Daclizumab
Fingolimod hydrochloride
Ozanimod hydrochloride
Siponimod fumarate
Ponesimod
Natalizumab
Alemtuzumab
Ocrelizumab
Ublituximab
Teriflunomide
Dimethyl fumarate
Diroximel fumarate
Monomethyl fumarate
Baclofen
Dantrolene sodium
Dalfampridine
Fingolimod lauryl sulfate

## Classification
Human diseases in ICD-11 classification > 08 Diseases of the nervous system > Multiple sclerosis or other white matter disorders > 8A40  Multiple sclerosis
Pathway-based classification of diseases > Signal transduction > nt06516  TNF signaling
Pathway-based classification of diseases > Cellular process > nt06527  Necroptosis

## Cross-references
ICD-11: 8A40
MeSH: D009103
OMIM: 126200 614810

## References
Milo R and Miller A. Revised diagnostic criteria of multiple sclerosis. Autoimmun Rev 13:518-24 (2014) doi:10.1016/j.autrev.2014.01.012
McKay KA et al. Risk factors associated with the onset of relapsing-remitting and primary progressive multiple sclerosis: a systematic review. Biomed Res Int 2015:817238 (2015) doi:10.1155/2015/817238
Goris A et al. Progress in multiple sclerosis genetics. Curr Genomics 13:646-63 (2012) doi:10.2174/138920212803759695
Kroner A et al. A PD-1 polymorphism is associated with disease progression in multiple sclerosis. Ann Neurol 58:50-7 (2005) PMID:15912506 [PDCD1]
Oksenberg JR et al. Mapping multiple sclerosis susceptibility to the HLA-DR locus in African Americans. Am J Hum Genet 74:160-7 (2004) PMID:14669136 [HLA-DRB1 HLA-DQB1]
Gregory AP et al. TNF receptor 1 genetic risk mirrors outcome of anti-TNF therapy in multiple sclerosis. Nature 488:508-511 (2012) PMID:22801493 [TNFRSF1A]
